MNXR196507: geranoyl coenzyme A carboxylase

Reaction: hydrogencarbonate (MNXM1094693) + trans-Geranyl-CoA (MNXM1371419) + ATP (MNXM3) = 3-(4-methylpent-3-en-1-yl)pent-2-enedioyl-CoA (MNXM1371391) + H(+) (MNXM1) + ADP (MNXM40333) + phosphate (MNXM9)
Mass and charge balanced.
Compounds:
- hydrogencarbonate (MNXM1094693; chebi:17544), CHO3, charge -1, SMILES [H]OC(=O)[O-]
- trans-Geranyl-CoA (MNXM1371419; seedM:cpd15169), C31H46N7O17P3S, charge -4, SMILES CC(C)=CCC/C(C)=C/C(=O)SCCNC(=O)CCNC(=O)[C@H](O)C(C)(C)COP(=O)([O-])OP(=O)([O-])OC[C@H]1O[C@@H](N2C=NC3=C(N)N=CN=C32)[C@H](O)[C@@H]1OP(=O)([O-])[O-]
- ATP (MNXM3; chebi:30616), C10H12N5O13P3, charge -4, SMILES NC1=NC=NC2=C1N=CN2[C@@H]1O[C@H](COP(=O)([O-])OP(=O)([O-])OP(=O)([O-])[O-])[C@@H](O)[C@H]1O
- 3-(4-methylpent-3-en-1-yl)pent-2-enedioyl-CoA (MNXM1371391; chebi:57339), C32H45N7O19P3S, charge -5, SMILES CC(C)=CCC/C(=C\C(=O)SCCNC(=O)CCNC(=O)[C@H](O)C(C)(C)COP(=O)([O-])OP(=O)([O-])OC[C@H]1O[C@@H](N2C=NC3=C2N=CN=C3N)[C@H](O)[C@@H]1OP(=O)([O-])[O-])CC(=O)[O-]
- H(+) (MNXM1; mnx:PROTON), H, charge 1, SMILES [H+]
- ADP (MNXM40333; chebi:456216), C10H12N5O10P2, charge -3, SMILES NC1=NC=NC2=C1N=CN2[C@@H]1O[C@H](COP(=O)([O-])OP(=O)([O-])[O-])[C@@H](O)[C@H]1O
- phosphate (MNXM9; chebi:43474), HO4P, charge -2, SMILES [H]OP(=O)([O-])[O-]
EC numbers: 6.4.1.5 (geranoyl-CoA carboxylase)

The same reaction in each source database:
- ModelSEED rxn19772 (geranoyl coenzyme A carboxylase; GERANOYL-COA-CARBOXYLASE-RXN.c; geranoyl-CoA carboxylase; geranoyl-CoA:carbon-dioxide ligase (ADP-forming); geranyl-CoA carboxylase): ATP + H2CO3 + trans-Geranyl-CoA = ADP + Phosphate + H+ + Isohexenyl-glutaconyl-CoA
